Premithramycin B (cpd09141) in ModelSEED biochemistry

formula C53H71O24, charge -1, mass 1091.0; SMILES CO[C@@H]1C([O-])=C(C(C)=O)C(=O)[C@@]2(O[C@H]3C[C@@H](O[C@H]4C[C@@H](O[C@H]5C[C@](C)(O)[C@H](O)[C@@H](C)O5)[C@@H](O)[C@@H](C)O4)[C@H](O)[C@@H](C)O3)C(=O)c3c(cc4cc(O[C@H]5C[C@@H](O[C@H]6C[C@@H](O)[C@H](O)[C@@H](C)O6)[C@H](O)[C@@H](C)O5)c(C)c(O)c4c3O)C[C@@H]12; InChIKey HCTADUCAPFYREF-OFWAWROCSA-M

KEGG C12388; MetaCyc CPD-14352

Formed in:
- Premithramycin A3 + 2 dTDP-beta-D-olivose <=> 2 dTDP + Premithramycin B (rxn04552)
- dTDP-D-olivose + 3A-Deolivosylpremithramycin B <=> H+ + dTDP + Premithramycin B (rxn16193, EC 2.4.1.-)
- H2O [inside] + ATP [inside] + Premithramycin B [inside] => ADP [inside] + Phosphate [inside] + H+ [inside] + Premithramycin B [outside] (rxn18841, EC 3.6.3.44)
Consumed in:
- Premithramycin B <=> Mithramycin (rxn04553)
- NADPH + O2 + 2 H+ + Premithramycin B => NADP + CO2 + Mithramycin DK (rxn16194, EC 1.14.13.-)
- NADPH + O2 + 2 H+ + Premithramycin B => H2O + NADP + premithramycin B lactone (rxn23631, EC 1.14.13.-)